Reaction: adenylyl selenate + H(+) + ATP = 3'-phosphoadenylyl selenate + ADP
Mass and charge balanced.
Compounds:
- adenylyl selenate (MNXM1103323; chebi:2485), C10H14N5O10PSe, charge 0, SMILES NC1=NC=NC2=C1N=CN2[C@@H]1O[C@H](COP(=O)(O)O[Se](=O)(=O)O)[C@@H](O)[C@H]1O
- H(+) (MNXM1; mnx:PROTON), H, charge 1, SMILES [H+]
- ATP (MNXM3; chebi:30616), C10H12N5O13P3, charge -4, SMILES NC1=NC=NC2=C1N=CN2[C@@H]1O[C@H](COP(=O)([O-])OP(=O)([O-])OP(=O)([O-])[O-])[C@@H](O)[C@H]1O
- 3'-phosphoadenylyl selenate (MNXM1103360; chebi:28450), C10H15N5O13P2Se, charge 0, SMILES NC1=NC=NC2=C1N=CN2[C@@H]1O[C@H](COP(=O)(O)O[Se](=O)(=O)O)[C@@H](OP(=O)(O)O)[C@H]1O
- ADP (MNXM40333; chebi:456216), C10H12N5O10P2, charge -3, SMILES NC1=NC=NC2=C1N=CN2[C@@H]1O[C@H](COP(=O)([O-])OP(=O)([O-])[O-])[C@@H](O)[C@H]1O

The same reaction in each source database:
- BiGG: ADP C10H12N5O10P2 + H+ + 3'-Phosphoadenylylselenate = ATP C10H12N5O13P3 + Adenylylselenate
- KEGG: ATP + Adenylylselenate <=> ADP + 3'-Phosphoadenylylselenate
- ModelSEED: ATP + Adenylylselenate = ADP + H+ + 3'-Phosphoadenylylselenate
- VMH: ATP + Adenylylselenate => h + ADP + 3-Phosphoadenylylselenate

Names: Adenylyl-selenate kinase; ATP:adenylylsulfate 3'-phosphotransferase; R04928; adenylyl-sulfate kinase
EC numbers: 2.7.1.25 (adenylyl-sulfate kinase)
Source identifiers: BiGG ADSELK, KEGG R04928, ModelSEED rxn03372, VMH ADSELK
MetaNetX MNXR190609
